MNXR131369: hydroxydechloroatrazine ethylaminohydrolase

Reaction: N-isopropylammelide (MNXM1102146) + isopropylamine (MNXM2831) = 2,4-Diisopropylamino-6-hydroxy-1,3,5-triazine (MNXM165613) + H2O (WATER)
Not balanced or not checked.
Compounds:
- N-isopropylammelide (MNXM1102146; chebi:17247), C6H10N4O2, charge 0, SMILES CC(C)NC1=NC(O)=NC(O)=N1
- isopropylamine (MNXM2831; chebi:57492), C3H10N, charge 1, SMILES CC(C)[NH3+]
- 2,4-Diisopropylamino-6-hydroxy-1,3,5-triazine (MNXM165613; sabiorkM:27785)
- H2O (WATER; mnx:WATER), H2O, charge 0, SMILES [H]O[H]
EC numbers: 3.5.4.43 (hydroxydechloroatrazine ethylaminohydrolase)

The same reaction in each source database:
- SABIO-RK 12488: H2O + 2,4-Diisopropylamino-6-hydroxy-1,3,5-triazine = 2-Aminopropane + N-Isopropylammelide
